agarobiose (cpd23868) in ModelSEED biochemistry

formula C12H20O10, charge 0, mass 324.0; SMILES OC[C@H]1O[C@@H](O[C@H]2[C@H]3OC[C@@H]2O[C@@H](O)[C@H]3O)[C@H](O)[C@@H](O)[C@H]1O; InChIKey PJZDEFWGKUGLDC-TXQQXJIQSA-N

MetaCyc CPD-13431

Formed in:
- H2O + Neoagaro-oligosaccharides <=> 3,6-anhydro-alpha-L-galactopyranose + agarobiose + D-Galactose (rxn17938, EC 3.2.1.159)
- H2O [inside] + ATP [inside] + agarobiose [outside] => ADP [inside] + Phosphate [inside] + H+ [inside] + agarobiose [inside] (rxn18528, EC 3.6.3.18)
- H2O + Neoagaro-oligosaccharides <=> Galactose + 3,6-anhydro-alpha-L-galactopyranose + agarobiose (rxn41793)